Phospholipid metabolism in Pediococcus pentosaceus (strain ATCC 25745 / CCUG 21536 / LMG 10740 / 183-1w)

Class: Lipid metabolism

Member: Phosphate acyltransferase, gene plsX (PEPE_0840), UniProt Q03FX2, EC 2.3.1.274
  a fatty acyl-[ACP] + phosphate = an acyl phosphate + holo-[ACP] [RHEA:42292]
  Location: Cytoplasm
  Function: Catalyzes the reversible formation of acyl-phosphate (acyl-PO(4)) from acyl-[acyl-carrier-protein] (acyl-ACP). This enzyme utilizes acyl-ACP as fatty acyl donor, but not acyl-CoA.
  Evidence for the pathway: by sequence model
